CDCA2: innate immunity interactions
Curated in InnateDB. Organism: Homo sapiens.

- CDCA2 interacts with EGR1 (physical association; CDCA2 dna). chromatin immunoprecipitation assay, monocyte, peripheral blood, PMID 19374776